SEMA4A: pathway-derived functional interactions
Reactome functional interaction network. Organism: Homo sapiens.

- SEMA4A is acted on by [expression control] SMARCB1.
- SEMA4A is functionally linked, without direction, to [same complex, shared input] PLXND1.